MRPL42
Organism: Homo sapiens
Identifier: Q9Y6G3
Protein name: Large ribosomal subunit protein mL42

Regulation collected from pathway and interaction resources:
Signalling regulators without a cited paper, each acts on MRPL42: TRIM24 [PhosphoPoint]
TP63 (Tumor protein 63) induces transcription of MRPL42 [HTRI, HTRIdb, DoRothEA confidence D; PMID 17521434]
Binding partners, no direction known: EEF1A1 [HINT, HPRD, SPIKE; PMID 33961781, 16169070]; ELP1 [HPRD, SPIKE; PMID 16169070]

Intercellular roles and location: intracellular